Lithocarpus polystachyus (Sweet Tea) water extract promotes human hepatocytes HL7702 proliferation through activation of HGF/AKT/ERK signaling pathway
Lithocarpus polystachyus (Sweet Tea) water extract promotes human hepatocytes HL7702 proliferation through activation of HGF/AKT/ERK signaling pathway. Ming Lei, et al. Chin Herb Med. 2022 Oct;14(4):576-582. PMC9669347, F5

Schematic presentation revealing underlying mechanisms that ST water extract promotes hepatocyte proliferation via mediating cell cycle, and its possible mechanism related to up-regulation of HGF and stimulation of its receptor c-Met phosphorylation, thereby activating phosphorylation of AKT and ERK1/2.

Candidate Homo sapiens genes, from OCR of the figure and alias matching: MET, HGF, IL6, SOS1, AKT1, AKT2, AKT3, EPHB2, MAPK1, MAPK3
